L-lysine biosynthesis via DAP pathway in Vibrio cholerae serotype O1 (strain ATCC 39315 / El Tor Inaba N16961)

Class: Amino-acid biosynthesis

Sub-pathway: (S)-tetrahydrodipicolinate from L-aspartate
Step 2 of 4: Aspartate-semialdehyde dehydrogenase 1, gene asd1 (VC_2036), UniProt Q9KQG2, EC 1.2.1.11
  L-aspartate 4-semialdehyde + phosphate + NADP(+) = 4-phospho-L-aspartate + NADPH + H(+) [RHEA:24284] PMID:12071715
  Regulation: Inhibited by S-methyl-L-cysteine sulfoxide in vitro, via the formation of a covalently bound cysteine at the active site Cys-134.
  Evidence for the pathway: by sequence model
Step 2 of 4: Aspartate-semialdehyde dehydrogenase 2, gene asd2 (VC_2107), UniProt P23247, EC 1.2.1.11
  L-aspartate 4-semialdehyde + phosphate + NADP(+) = 4-phospho-L-aspartate + NADPH + H(+) [RHEA:24284] PMID:12071715
  Function: Catalyzes the NADPH-dependent formation of L-aspartate-semialdehyde (L-ASA) by the reductive dephosphorylation of L-aspartyl-4-phosphate.
  Evidence for the pathway: by sequence model
Step 3 of 4: 4-hydroxy-tetrahydrodipicolinate synthase, gene dapA (VC_2157), UniProt Q9KQ47, EC 4.3.3.7
  L-aspartate 4-semialdehyde + pyruvate = (2S,4S)-4-hydroxy-2,3,4,5-tetrahydrodipicolinate + H2O + H(+) [RHEA:34171]
  Location: Cytoplasm
  Function: Catalyzes the condensation of (S)-aspartate-beta-semialdehyde [(S)-ASA] and pyruvate to 4-hydroxy-tetrahydrodipicolinate (HTPA).
  Evidence for the pathway: by sequence model
Step 4 of 4: 4-hydroxy-tetrahydrodipicolinate reductase, gene dapB (VC_2391), UniProt Q9KPH7, EC 1.17.1.8
  (S)-2,3,4,5-tetrahydrodipicolinate + NAD(+) + H2O = (2S,4S)-4-hydroxy-2,3,4,5-tetrahydrodipicolinate + NADH + H(+) [RHEA:35323]
  (S)-2,3,4,5-tetrahydrodipicolinate + NADP(+) + H2O = (2S,4S)-4-hydroxy-2,3,4,5-tetrahydrodipicolinate + NADPH + H(+) [RHEA:35331]
  Location: Cytoplasm
  Function: Catalyzes the conversion of 4-hydroxy-tetrahydrodipicolinate (HTPA) to tetrahydrodipicolinate.
  Evidence for the pathway: by sequence model

Sub-pathway: LL-2,6-diaminopimelate from (S)-tetrahydrodipicolinate (succinylase route)
Step 1 of 3: 2,3,4,5-tetrahydropyridine-2,6-dicarboxylate N-succinyltransferase, gene dapD (VC_2329), UniProt Q9KPN7, EC 2.3.1.117
  (S)-2,3,4,5-tetrahydrodipicolinate + succinyl-CoA + H2O = (S)-2-succinylamino-6-oxoheptanedioate + CoA [RHEA:17325]
  Location: Cytoplasm
  Evidence for the pathway: by sequence model
Step 3 of 3: Succinyl-diaminopimelate desuccinylase, gene dapE (VC_2152), UniProt Q9KQ52, EC 3.5.1.18
  N-succinyl-(2S,6S)-2,6-diaminopimelate + H2O = (2S,6S)-2,6-diaminopimelate + succinate [RHEA:22608]
  Cofactors: Zn(2+)
  Function: Catalyzes the hydrolysis of N-succinyl-L,L-diaminopimelic acid (SDAP), forming succinate and LL-2,6-diaminopimelate (DAP), an intermediate involved in the bacterial biosynthesis of lysine and meso-diaminopimelic acid, an essential component of bacterial cell walls.

Sub-pathway: DL-2,6-diaminopimelate from LL-2,6-diaminopimelate
Step 1 of 1: Diaminopimelate epimerase, gene dapF (VC_0126), UniProt Q9KVL6, EC 5.1.1.7
  (2S,6S)-2,6-diaminopimelate = meso-2,6-diaminopimelate [RHEA:15393]
  Location: Cytoplasm
  Evidence for the pathway: by sequence model

Sub-pathway: L-lysine from DL-2,6-diaminopimelate
Step 1 of 1: Diaminopimelate decarboxylase, gene lysA (VC_0125), UniProt Q9KVL7, EC 4.1.1.20
  meso-2,6-diaminopimelate + H(+) = L-lysine + CO2 [RHEA:15101]
  Cofactors: pyridoxal 5'-phosphate
  Function: Specifically catalyzes the decarboxylation of meso-diaminopimelate (meso-DAP) to L-lysine.
